RHEA:27654: acetolactate synthase

Enzyme classification: EC 2.2.1.6, acetolactate synthase
Equation: 2-oxobutanoate + pyruvate + H(+) = (S)-2-ethyl-2-hydroxy-3-oxobutanoate + CO2
Left side:
- 2-oxobutanoate: CHEBI:16763; formula C4H5O3, charge -1; SMILES CCC(=O)C(=O)[O-]
- pyruvate: CHEBI:15361; formula C3H3O3, charge -1; SMILES CC(=O)C(=O)[O-]
- H(+) [hydron]: CHEBI:15378; formula H, charge 1; SMILES [H+]
Right side:
- (S)-2-ethyl-2-hydroxy-3-oxobutanoate [(S)-2-acetyl-2-hydroxybutanoate]: CHEBI:49256; formula C6H9O4, charge -1; SMILES CC[C@](O)(C(C)=O)C(=O)[O-]
- CO2 [carbon dioxide]: CHEBI:16526; formula CO2, charge 0; SMILES O=C=O
Reaction SMILES (left to right): CCC(=O)C(=O)[O-].CC(=O)C(=O)[O-].[H+]>>CC[C@](O)(C(C)=O)C(=O)[O-].O=C=O
Status: approved, chemically balanced.
Gene Ontology function: GO:0003984 acetolactate synthase activity
Cross-references: EcoCyc ACETOOHBUTSYN-RXN; MetaCyc ACETOOHBUTSYN-RXN; KEGG R08648

Enzymes curated in Swiss-Prot (3 proteins, 3 organisms):
- Aspergillus candidus: cfoL, Acetolactate synthase catalytic subunit, mitochondrial (A0A2I2F2I5; physiological direction left-to-right; by similarity)
- Saccharomyces cerevisiae (strain ATCC 204508 / S288c) (Baker's yeast): ILV2, Acetolactate synthase catalytic subunit, mitochondrial (P07342; physiological direction left-to-right; curator inference; PMID:10213630)
- Verticillium dahliae (strain VdLs.17 / ATCC MYA-4575 / FGSC 10137) (Verticillium wilt): ILV2, Acetolactate synthase catalytic subunit, mitochondrial (G2XCJ0; physiological direction left-to-right; by similarity)

Literature: PMID:3301814, PMID:5560406, PMID:5823101, PMID:14557277
